Organism: Rhodococcus jostii (strain RHA1)

Member: 2-succinyl-5-enolpyruvyl-6-hydroxy-3-cyclohexene-1-carboxylate synthase, gene menD (RHA1_ro01997), UniProt Q0SF82, EC 2.2.1.9
  isochorismate + 2-oxoglutarate + H(+) = 5-enolpyruvoyl-6-hydroxy-2-succinyl-cyclohex-3-ene-1-carboxylate + CO2 [RHEA:25593]
  Cofactors: Mg(2+), Mn(2+), thiamine diphosphate
  Function: Catalyzes the thiamine diphosphate-dependent decarboxylation of 2-oxoglutarate and the subsequent addition of the resulting succinic semialdehyde-thiamine pyrophosphate anion to isochorismate to yield 2-succinyl-5-enolpyruvyl-6-hydroxy-3-cyclohexene-1-carboxylate (SEPHCHC).
  Evidence for the pathway: by sequence model

Pathway: menaquinone biosynthesis (quinol/quinone metabolism) in Rhodococcus jostii (strain RHA1).
